(Gal)2(GalNAc)3(Neu5Ac)1(Neu5Gc)1(Ser/Thr)1 (cpd21654) in ModelSEED biochemistry

KEGG G04461

Formed in:
- CMP-N-acetylneuraminate + (Gal)2(GalNAc)3(Neu5Gc)1(Ser/Thr)1 <=> CMP + (Gal)2(GalNAc)3(Neu5Ac)1(Neu5Gc)1(Ser/Thr)1 (rxn39677)
Consumed in:
- CMP-N-acetylneuraminate + (Gal)2(GalNAc)3(Neu5Ac)1(Neu5Gc)1(Ser/Thr)1 <=> CMP + (Gal)2(GalNAc)3(Neu5Ac)2(Neu5Gc)1(Ser/Thr)1 (rxn39678)